Pathway figure: Four major molecular pathways activated by tyrosine kinase receptor B (TrkB) and IGF-1 receptor (IGF-1R)
Paper: Rett Syndrome: Genes, Synapses, Circuits, and Therapeutics. Abhishek Banerjee, et al. Front Psychiatry. 2012;3:34. PMC3346964, Figure 1
Possible Homo sapiens genes, matched automatically to the figure's text: IGF1, BDNF, IGF1R, GRB2, RAF1, PDK1, MTOR

Caption: The four major molecular pathways activated by tyrosine kinase receptor B (TrkB) and IGF-1 receptor (IGF-1R). Phospholipase gamma (PLCγ) in orange, mitogen activated protein kinase (MAPK)/extracellular signal-regulated kinase (ERK) in green, Phosphatidylinositol-3 kinase (PI3K)/Akt in blue, and Janus kinase (JAK)/signal transducer and activator of transcription (STAT) in yellow. MAPK and PI3K are common transduction pathways for these two receptors whereas PLCγ is only specific for TrkB and JAK/STAT for IGF-1R. FMRP, although not directly involved in any signaling pathway is represented to show its influence in the different stages of protein synthesis: transcription, through mRNA stability control and translation.
